Alg13, ALG13, UDP-N-acetylglucosaminyltransferase subunit (Rattus norvegicus)

Lipid-related gene in the LIPID MAPS Proteome Database (LMP013188). Gene ID 300284. UniProt Q5I0K7.

Alternate names: UDP-N-acetylglucosamine transferase subunit ALG13 homolog; asparagine-linked glycosylation 13 homolog; glycosyltransferase 28 domain-containing protein 1;
Map Location: Xq14
EC Number: 2.4.1.141
Catalytic Activity: UDP-N-acetyl-D-glucosamine + N-acetyl-D- glucosaminyl-diphosphodolichol = UDP + N,N'-diacetylchitobiosyl- diphosphodolichol.
Function: May be involved in protein N-glycosylation, second step of the dolichol-linked oligosaccharide pathway
Similarity: Belongs to the glycosyltransferase 28 family
Subcellular Location: Endoplasmic reticulum . Note=Could be recruited to the cytosolic face of the endoplasmic reticulum membrane through its interaction with ALG14
Subunit: May interact with ALG14
KEGG pathways: Metabolic pathways; N-Glycan biosynthesis; N-glycan precursor biosynthesis
GO function: carbohydrate binding (IEA); N-acetylglucosaminyldiphosphodolichol N-acetylglucosaminyltransferase activity (IEA)
GO process: lipid glycosylation (IEA)
GO component: endoplasmic reticulum (IEA)
Domains: Glycosyl transferase, family 28, C-terminal